Organism: Homo sapiens
Source: CORUM
Cell line: HeLa cells
Purification: anti bait coimmunoprecipitation
Reference: PMID 11427529

Subunits (3):
- EXO1 (exonuclease 1): Exonuclease 1
- MLH1 (mutL homolog 1): DNA mismatch repair protein Mlh1
- PMS2 (PMS1 homolog 2, mismatch repair system component): Mismatch repair endonuclease PMS2

Complex: EXO1-MLH1-PMS2 complex
The authors propose the involvement of hExoI as a downstream effector in MMR (DNA mismatch repair) and/or DNA recombination.
Functions: nucleus; mismatch repair; DNA catabolic process; DNA damage response
